Caption: A hypothetical multi-step signaling cascade. The diagram shown is based on the classical MAP kinase activation pathway. The core of such signaling cascades comprises a series of enzymes (protein kinases) that sequentially activate each other (shown as A1, A2 and A3 in the unphosphorylated and inactive state, and as A1*, A2* and A3* in the phosphorylated and active state) so as to propagate a cellular response to a signal, as well as the opposing enzymes (for example, phosphatases) and other factors (such as ubiquitin-mediated degradation) that inactivate them (shown as I1*, I2* and I3*). Upstream and downstream factors in this schematic multi-tiered signal transduction cascade are not shown. The in silico analyses discussed in this article indicate that activating processes primarily control the strength of both the basal and signal-induced output (indicated by bars), whereas inhibitory processes control both output strength and the rate and/or duration of signal propagation (indicated by clocks). These studies conclude that, compared with single-step pathways (like the TGFβ- and PKA-mediated transcription factor activation described in the text), a cascade exhibits ultrasensitivity (resistance to stochastic noise and switch-like responsiveness), signal amplification and optimized signal transmission speed (see also Table 1). In addition, in a cascade, there is the opportunity potentially to exert very fine-tuned regulation of pathway output because there are multiple points at which different factors can be used to control the amount and/or level of activity of the pathway constituents and their temporal response characteristics.
Paper: Systems biology approaches in cell signaling research. Raymond E Chen, et al. Genome Biol. 2005;6(10):235-235. PMC1257459, F1
Pathway figure: A hypothetical multi-step signaling cascade
